Autophagy negatively regulates pyroptosis pathway
Ferroptosis and pyroptosis are connected through autophagy: a new perspective of overcoming drug resistance. Peng Zhao, et al. Mol Cancer. 2025;24(NA). PMC11740669, F1

Autophagy negatively regulates pyroptosis pathway. PTEN, PI3K/AKT/mTOR, AMPK can regulate autophagy through ULK1 complex, and the NLRP3 inflammasome catalyzes ULK1 complex assembly by activating RalB nucleotide exchange. The interaction of LGALS9 with NLRP3 and P62 facilitates P62-dependent autophagic degradation of NLRP3. USP5 recruits E3 ligase MARCHF7 mediating the K48-linked polyubiquitination of NLRP3 and promoting the autophagy-mediated degradation of NLRP3. IRGM mediates NLRP3-selective autophagy by bridging P62 and NLRP3, ASC and forming a complex. PTPN22 promotes the dephosphorylation and the activation of NLRP3 inflammasome, avoiding phosphorylated NLRP3 interacting with p62 in an ASC-dependent manner and triggers autophagy. TRIM20 acts as an autophagic receptor that recognizes the inflammasome components and promotes the autophagic degradation of NLRP3, pro-caspase-1. USP18 recruits the E3 ubiquitin ligase MIB2 catalyzing K33-linked ubiquitination on GSDMD at Lys 168 and mediating selective autophagic degradation of GSDMD. The autophagy degradation of GSDMD-N and IL-1β can be mediated by P62

Candidate Homo sapiens genes, from OCR of the figure and alias matching: RALB, NLRP3, IRGM, PTPN22, LGALS9, MARCHF7, ULK1, MTOR, GSDMD, PTEN, USP18, MIB2
